ZBTB32 (zinc finger and BTB domain containing 32)
Signalling relations curated in SPIKE. Organism: Homo sapiens.

Interacts with: RHOXF2 (Y2H) [PMID 16189514]; ZBTB16 [PMID 10572087]; ATXN1 (Y2H) [PMID 16713569, 17145710]